Olfr890 (MGI:MGI:3030724)
GO-CAM causal activity model. Organism: Mus musculus.

Annotated activities:
- Or8b41 acts causally upstream of or within G protein-coupled receptor signaling pathway [sequence alignment: PMID 14611657]
- Or8b41 acts causally upstream of or within sensory perception of smell [sequence alignment: PMID 14611657]
- Or8b41 has olfactory receptor activity [sequence alignment: PMID 14611657]
Other statements:
- Or8b41 (located in membrane) [sequence alignment: PMID 14611657]